Artemether confers neuroprotection on cerebral ischemic injury through stimulation of the Erk1/2-P90rsk-CREB signaling pathway
Artemether confers neuroprotection on cerebral ischemic injury through stimulation of the Erk1/2-P90rsk-CREB signaling pathway. Shuai Li, et al. Redox Biol. 2021 Oct;46:102069. PMC8327154, F13

A schematic diagram of artemether confers neuroprotection on cerebral ischemic injury. Artemether stimulated ERK1/2 phosphorylation in PC12 cells, primary cultured cortical neurons and MCAO mouse model, which results in activation of CREB/Bcl-2 pathway and inhibition of apoptosis pathway. All these findings indicate the potential application of artemether in the prevention and treatment of ischemic stroke.

Possible Homo sapiens genes, matched automatically to the figure's text: MAPK3, CREB1, CREB3, CREB5, CREB3L1, CREB3L2, CREB3L3, CREB3L4, CREM, ATF1, ATF2, MAPK1, RPS6KA1, RPS6KA2, RPS6KA3, RPS6KA4, RPS6KA5, RPS6KA6, BCL2, BAX
